Possible Homo sapiens genes, matched automatically to the figure's text: CUL3, RAD1, PCNA

Caption: The NER pathway. (A) During GG-NER, a helix-distorting lesion (yellow star) is recognized by Rad4-Rad23-Rad33 and Rad7-Rad16 complexes. Rad7-Rad16-Abf1 has chromatin-remodeling activity, whereas Rad7-Rad16-Elc1-Cul3-E2 has Ub ligase activity, which modifies Rad4 and additional factors (“X”). These reactions allow efficient recognition of lesions by Rad4, its proper positioning, and opening of the helix ∼10 bp. (B) TFIIH (components are in blue), Rad14, and RPA are recruited to form a pre-incision complex that verifies the lesion and further unwinds DNA. Rad4-Rad23-Rad33 and Rad7-Rad16-Abf1 are released. (C) The structure-specific endonucleases Rad1-Rad10 and Rad2 are positioned to incise 5′ and 3′ of the lesion, respectively. (D) A lesion-containing oligonucleotide (25–30 nt) is released from the duplex, followed by repair synthesis and ligation.
Paper: DNA Repair Mechanisms and the Bypass of DNA Damage in Saccharomyces cerevisiae. Serge Boiteux, et al. Genetics. 2013 Apr;193(4):1025-1064. PMC3606085, Figure 4
Pathway figure: NER pathway
